Text mining of the figure suggests these Homo sapiens genes: AHR, CTNNB1, CYP1A1, ARNT, IFNG
Text mining of the figure suggests these Mus musculus genes: Ahr, Ctnnb1, Cyp1a1, Arnt, Ifng

Caption: Summary of aryl hydrocarbon receptor (AhR) pathways. AhR ligands such as 6-formylindolo [3,2-b]carbazole; 2,3,7,8-tetrachlorodibenzo-p-dioxin and polycyclic aromatic hydrocarbons cross the cytoplasmic membrane and bind to AhR. The ligand–AhR complex crosses into the nucleus and forms a heterodimer with the AhR nuclear translocator (ARNT). Binding of the ligand–AhR–ARNT complex with xenobiotic response elements (XREs) leads to the expression of cytochrome P450, family 1, subfamily A, polypeptide 1 (CYP1A1). CYP1A1 degrades AhR ligands. This leads to the induction of several genes encoding pro-inflammatory and anti-inflammatory cytokines. The non-genomic pathway involves interaction between AhR and other transcription factors and modulates Ca2+ transport. This illustration was constructed using BioRender (https://biorender.com/, assessed on 6 September 2022).
Paper: How does Quorum Sensing of Intestinal Bacteria Affect Our Health and Mental Status?. Leon M. T. Dicks. Microorganisms. 2022 Oct;10(10):1969. PMC9611604, F7
Pathway figure: How does Quorum Sensing of Intestinal Bacteria Affect Our Health and Mental Status?
